A KEGG ortholog group

Pathways:
Neuroactive ligand-receptor interaction (map04080)

Functional classification:
KEGG Orthology (KO) > Brite Hierarchies > Protein families: signaling and cellular processes > G protein-coupled receptors
G protein-coupled receptors > Rhodopsin family > Peptide > Galanin

Name of this ortholog: galanin receptor 3
KEGG ortholog K04232
Symbol: GALR3

Genes in model organisms:
Homo sapiens (human): GALR3
Mus musculus (house mouse): Galr3
Rattus norvegicus (rat): Galr3

Cross-references:
GO: 0004966

References:
Kim DK et al. Coevolution of the spexin/galanin/kisspeptin family: Spexin activates galanin receptor type II and III. Endocrinology 155:1864-73 (2014) doi:10.1210/en.2013-2106
Smith KE et al. Cloned human and rat galanin GALR3 receptors. Pharmacology and activation of G-protein inwardly rectifying K+ channels. J Biol Chem 273:23321-6 (1998) PMID:9722565
